MNXR131297: carboxylesterase

Reaction: 5'-D-Phenylalanyl-floxuridine + H2O = D-phenylalanine + floxuridine
Not balanced or not checked.
Compounds:
- 5'-D-Phenylalanyl-floxuridine (MNXM166486; sabiorkM:27697)
- H2O (WATER; mnx:WATER), H2O, charge 0, SMILES [H]O[H]
- D-phenylalanine (MNXM2365; chebi:57981), C9H11NO2, charge 0, SMILES [NH3+][C@H](CC1=CC=CC=C1)C(=O)[O-]
- floxuridine (MNXM6122; chebi:60761), C9H11FN2O5, charge 0, SMILES O=C1NC(=O)N([C@H]2C[C@H](O)[C@@H](CO)O2)C=C1F
EC numbers: 3.1.1.1 (carboxylesterase); 3.1.1.43 (alpha-amino-acid esterase)

The same reaction in each source database:
- SABIO-RK 12407: H2O + 5'-D-Phenylalanyl-floxuridine = D-Phenylalanine + 5-Fluorodeoxyuridine
